A KEGG ortholog group

## Functional classification
KEGG Orthology (KO) > Not Included in Pathway or Brite > Unclassified: signaling and cellular processes > Signaling proteins

This ortholog is probable Kdp system regulatory protein.
KEGG ortholog K23347
Symbol: kdpQ

## Cross-references
COG: COG0589

## References
Strahl H and Greie JC. The extremely halophilic archaeon Halobacterium salinarum R1 responds to potassium limitation by expression of the K+-transporting KdpFABC P-type ATPase and by a decrease in intracellular K+. Extremophiles 12:741-52 (2008) doi:10.1007/s00792-008-0177-3
